L-aspartate(89)-[ribosomal protein uS12]-methanesulfate (cpd42001) in ModelSEED biochemistry

Formed in:
- S-Adenosyl-L-methionine + L-aspartate(89)-[ribosomal protein uS12]-hydrogen + [sulfur carrier]-SH <=> S-Adenosyl-homocysteine + H+ + L-aspartate(89)-[ribosomal protein uS12]-methanesulfate + [sulfur carrier]-H (rxn50603)
Consumed in:
- S-Adenosyl-L-methionine + Donor-H2 + L-aspartate(89)-[ribosomal protein uS12]-methanesulfate <=> L-Methionine + H+ + 5'-Deoxyadenosine + Sulfur-Acceptors + 3-methylsulfanyl-L-aspartate(89)-[ribosomal protein uS12]-hydrogen (rxn50497)